iEcolC_1368: Biomass and maintenance functions
Organism: Escherichia coli ATCC 8739
4 reactions and 2 genes.

1. E. coli biomass objective function (iJO1366) - WT - with 53.95 GAM estimate
   0.000223 10-Formyltetrahydrofolate [cytosol] + 0.000223 2-Demethylmenaquinol 8 [cytosol] + 2.5e-05 [2Fe-2S] iron-sulfur cluster [cytosol] + 0.000248 [4Fe-4S] iron-sulfur cluster [cytosol] + 0.000223 5-Methyltetrahydrofolate [cytosol] + 0.000279 Acetyl-CoA [cytosol] + 0.000223 Adenosylcobalamin [cytosol] + 0.499149 L-Alanine [cytosol] + 0.000223 S-Adenosyl-L-methionine [cytosol] + 0.28742 L-Arginine [cytosol] + 0.234232 L-Asparagine [cytosol] + 0.234232 L-Aspartate [cytosol] + 54.12 ATP [cytosol] + 0.000116 Bis-molybdopterin guanine dinucleotide [cytosol] + 2e-06 Biotin [cytosol] + 0.004952 Calcium [cytosol] + 0.000223 Chorismate [cytosol] + 0.004952 Chloride [cytosol] + 0.002944 Cardiolipin (tetrahexadecanoyl, n-C16:0) [periplasm] + 0.00229 Cardiolipin (tetrahexadec-9-enoyl, n-C16:1) [periplasm] + 0.00118 Cardiolipin (tetraoctadec-11-enoyl, n-C18:1) [periplasm] + 0.000168 Coenzyme A [cytosol] + 2.4e-05 Co2+ [cytosol] + 0.008151 Core oligosaccharide lipid A [extracellular space] + 0.129799 CTP [cytosol] + 0.000674 Copper [cytosol] + 0.088988 L-Cysteine [cytosol] + 0.024805 DATP [cytosol] + 0.025612 DCTP [cytosol] + 0.025612 DGTP [cytosol] + 0.024805 DTTP [cytosol] + 0.000223 Enterochelin [cytosol] + 0.000223 Flavin adenine dinucleotide oxidized [cytosol] + 0.006388 Fe2+ [cytosol] + 0.007428 Iron (Fe3+) [cytosol] + 0.255712 L-Glutamine [cytosol] + 0.255712 L-Glutamate [cytosol] + 0.595297 Glycine [cytosol] + 0.154187 Glycogen [cytosol] + 0.000223 Reduced glutathione [cytosol] + 0.209121 GTP [cytosol] + 48.7529 H2O [cytosol] + 0.000223 Heme O [cytosol] + 0.092056 L-Histidine [cytosol] + 0.282306 L-Isoleucine [cytosol] + 0.18569 Potassium [cytosol] + 0.437778 L-Leucine [cytosol] + 3e-06 Lipoate (protein bound) [cytosol] + 0.333448 L-Lysine [cytosol] + 3.1e-05 Malonyl CoA [cytosol] + 0.149336 L-Methionine [cytosol] + 0.008253 Magnesium [cytosol] + 0.000223 5,10-Methylenetetrahydrofolate [cytosol] + 0.000658 Manganese [cytosol] + 7e-06 Molybdate [cytosol] + 7e-06 Molybdopterin cytosine dinucleotide [cytosol] + 7e-06 Molybdopterin guanine dinucleotide [cytosol] + 0.000223 Menaquinol 8 [cytosol] + 0.001345 Two linked disacharide tripeptide murein units (uncrosslinked, middle of chain) [periplasm] + 0.000605 Two disacharide linked murein units, tripeptide crosslinked tetrapeptide (A2pm->D-ala) (middle of chain) [periplasm] + 0.005381 Two linked disacharide tetrapeptide murein units (uncrosslinked, middle of chain) [periplasm] + 0.005448 Two disacharide linked murein units, tetrapeptide corsslinked tetrapeptide (A2pm->D-ala) (middle of chain) [periplasm] + 0.000673 Three disacharide linked murein units (tetrapeptide crosslinked tetrapeptide (A2pm->D-ala) & tetrapeptide corsslinked tetrapeptide (A2pm->D-ala)) (middle of chain) [periplasm] + 0.001787 Nicotinamide adenine dinucleotide [cytosol] + 4.5e-05 Nicotinamide adenine dinucleotide - reduced [cytosol] + 0.000112 Nicotinamide adenine dinucleotide phosphate [cytosol] + 0.000335 Nicotinamide adenine dinucleotide phosphate - reduced [cytosol] + 0.012379 Ammonium [cytosol] + 0.000307 Nickel [cytosol] + 0.012366 Phosphatidylethanolamine (dihexadecanoyl, n-C16:0) [cytosol] + 0.031798 Phosphatidylethanolamine (dihexadecanoyl, n-C16:0) [periplasm] + 0.009618 Phosphatidylethanolamine (dihexadec-9enoyl, n-C16:1) [cytosol] + 0.024732 Phosphatidylethanolamine (dihexadec-9enoyl, n-C16:1) [periplasm] + 0.004957 Phosphatidylethanolamine (dioctadec-11-enoyl, n-C18:1) [cytosol] + 0.012747 Phosphatidylethanolamine (dioctadec-11-enoyl, n-C18:1) [periplasm] + 0.005707 Phosphatidylglycerol (dihexadecanoyl, n-C16:0) [cytosol] + 0.004892 Phosphatidylglycerol (dihexadecanoyl, n-C16:0) [periplasm] + 0.004439 Phosphatidylglycerol (dihexadec-9-enoyl, n-C16:1) [cytosol] + 0.003805 Phosphatidylglycerol (dihexadec-9-enoyl, n-C16:1) [periplasm] + 0.002288 Phosphatidylglycerol (dioctadec-11-enoyl, n-C18:1) [cytosol] + 0.001961 Phosphatidylglycerol (dioctadec-11-enoyl, n-C18:1) [periplasm] + 0.180021 L-Phenylalanine [cytosol] + 0.000223 Protoheme [cytosol] + 0.214798 L-Proline [cytosol] + 0.03327 Putrescine [cytosol] + 0.000223 Pyridoxal 5'-phosphate [cytosol] + 0.000223 Ubiquinol-8 [cytosol] + 0.000223 Riboflavin [cytosol] + 0.209684 L-Serine [cytosol] + 0.000223 Siroheme [cytosol] + 0.004126 Sulfate [cytosol] + 0.006744 Spermidine [cytosol] + 9.8e-05 Succinyl-CoA [cytosol] + 0.000223 5,6,7,8-Tetrahydrofolate [cytosol] + 0.000223 Thiamine diphosphate [cytosol] + 0.246506 L-Threonine [cytosol] + 0.055234 L-Tryptophan [cytosol] + 0.133993 L-Tyrosine [cytosol] + 5.5e-05 Undecaprenyl diphosphate [cytosol] + 0.140101 UTP [cytosol] + 0.411184 L-Valine [cytosol] + 0.000324 Zinc [cytosol] -> 53.95 ADP [cytosol] + 53.95 H+ [cytosol] + 53.9459 Phosphate [cytosol] + 0.749831 Diphosphate [cytosol]

2. E. coli biomass objective function (iJO1366) - core - with 53.95 GAM estimate
   0.000223 10-Formyltetrahydrofolate [cytosol] + 2.6e-05 [2Fe-2S] iron-sulfur cluster [cytosol] + 0.000223 2-Octaprenyl-6-hydroxyphenol [cytosol] + 0.00026 [4Fe-4S] iron-sulfur cluster [cytosol] + 0.513689 L-Alanine [cytosol] + 0.000223 S-Adenosyl-L-methionine [cytosol] + 0.295792 L-Arginine [cytosol] + 0.241055 L-Asparagine [cytosol] + 0.241055 L-Aspartate [cytosol] + 54.1248 ATP [cytosol] + 0.000122 Bis-molybdopterin guanine dinucleotide [cytosol] + 2e-06 Biotin [cytosol] + 0.005205 Calcium [cytosol] + 0.005205 Chloride [cytosol] + 0.000576 Coenzyme A [cytosol] + 2.5e-05 Co2+ [cytosol] + 0.133508 CTP [cytosol] + 0.000709 Copper [cytosol] + 0.09158 L-Cysteine [cytosol] + 0.026166 DATP [cytosol] + 0.027017 DCTP [cytosol] + 0.027017 DGTP [cytosol] + 0.026166 DTTP [cytosol] + 0.000223 Flavin adenine dinucleotide oxidized [cytosol] + 0.006715 Fe2+ [cytosol] + 0.007808 Iron (Fe3+) [cytosol] + 0.26316 L-Glutamine [cytosol] + 0.26316 L-Glutamate [cytosol] + 0.612638 Glycine [cytosol] + 0.215096 GTP [cytosol] + 48.6015 H2O [cytosol] + 0.094738 L-Histidine [cytosol] + 0.290529 L-Isoleucine [cytosol] + 0.195193 Potassium [cytosol] + 0.019456 KDO(2)-lipid IV(A) [extracellular space] + 0.450531 L-Leucine [cytosol] + 0.343161 L-Lysine [cytosol] + 0.153686 L-Methionine [cytosol] + 0.008675 Magnesium [cytosol] + 0.000223 5,10-Methylenetetrahydrofolate [cytosol] + 0.000691 Manganese [cytosol] + 7e-06 Molybdate [cytosol] + 0.013894 Two disacharide linked murein units, pentapeptide crosslinked tetrapeptide (A2pm->D-ala) (middle of chain) [periplasm] + 0.001831 Nicotinamide adenine dinucleotide [cytosol] + 0.000447 Nicotinamide adenine dinucleotide phosphate [cytosol] + 0.013013 Ammonium [cytosol] + 0.000323 Nickel [cytosol] + 0.017868 Phosphatidylethanolamine (dihexadecanoyl, n-C16:0) [cytosol] + 0.045946 Phosphatidylethanolamine (dihexadecanoyl, n-C16:0) [periplasm] + 0.054154 Phosphatidylethanolamine (dihexadec-9enoyl, n-C16:1) [cytosol] + 0.02106 Phosphatidylethanolamine (dihexadec-9enoyl, n-C16:1) [periplasm] + 0.185265 L-Phenylalanine [cytosol] + 0.000223 Protoheme [cytosol] + 0.221055 L-Proline [cytosol] + 0.000223 Pyridoxal 5'-phosphate [cytosol] + 0.000223 Riboflavin [cytosol] + 0.215792 L-Serine [cytosol] + 0.000223 Siroheme [cytosol] + 0.004338 Sulfate [cytosol] + 0.000223 5,6,7,8-Tetrahydrofolate [cytosol] + 0.000223 Thiamine diphosphate [cytosol] + 0.253687 L-Threonine [cytosol] + 0.056843 L-Tryptophan [cytosol] + 0.137896 L-Tyrosine [cytosol] + 5.5e-05 Undecaprenyl diphosphate [cytosol] + 0.144104 UTP [cytosol] + 0.423162 L-Valine [cytosol] + 0.000341 Zinc [cytosol] -> 53.95 ADP [cytosol] + 53.95 H+ [cytosol] + 53.9457 Phosphate [cytosol] + 0.773903 Diphosphate [cytosol]

3. ATP maintenance requirement, EC 3.6.1.5, 3.6.3.34, 3.6.3.20, 3.6.3.53, 3.6.3.8, 3.6.3.32, 3.6.4.12, 3.6.3.48, 3.6.3.40, 3.6.3.9, 3.6.3.23, 3.6.3.22, 3.6.3.54, 3.6.3.1, 3.6.1.8, 3.6.3.29, 3.6.3.17, 3.6.3.50, 3.6.3.39, 3.6.3.19, 3.6.3.4, 3.6.3.35, 3.6.3.16, 3.6.4.4, 3.6.3.37, 3.6.4.8, 3.6.3.31, 3.6.3.6, 3.6.4.5, 3.6.3.52, 3.6.3.2, 3.6.3.14, 3.6.3.51, 3.6.3.25, 3.6.3.38, 3.6.3.33, 3.6.3.43, 3.6.4.10, 3.6.4.13, 3.6.3.3, 3.6.3.10, 3.6.3.24, 3.6.3.44, 3.6.3.15, 3.6.3.5, 3.6.1.3, 3.6.1.15, 3.6.4.2, 3.6.4.3, 3.6.3.42, 3.6.3.11, 3.6.3.28, 3.6.3.30, 3.6.4.1, 3.6.4.11, 3.6.3.47, 3.6.4.6, 3.6.3.36, 3.6.3.21, 3.6.3.12, 3.6.3.18, 3.6.3.26, 3.6.3.27, 3.6.3.7, 3.6.4.9, 3.6.4.7, 3.6.3.46, 3.6.3.41, 3.6.3.49
   ATP + H2O -> ADP + H+ + Phosphate  (cytosol)

4. Nucleoside-triphosphatase (ATP), EC 3.6.1.5, 3.6.3.34, 3.6.3.20, 3.6.3.53, 3.6.3.8, 3.6.3.32, 3.6.4.12, 3.6.3.48, 3.6.3.40, 3.6.3.9, 3.6.3.23, 3.6.3.22, 3.6.3.54, 3.6.3.1, 3.6.1.8, 3.6.3.29, 3.6.3.17, 3.6.3.50, 3.6.3.39, 3.6.3.19, 3.6.3.4, 3.6.3.35, 3.6.3.16, 3.6.4.4, 3.6.3.37, 3.6.4.8, 3.6.3.31, 3.6.3.6, 3.6.4.5, 3.6.3.52, 3.6.3.2, 3.6.3.14, 3.6.3.51, 3.6.3.25, 3.6.3.38, 3.6.3.33, 3.6.3.43, 3.6.4.10, 3.6.4.13, 3.6.3.3, 3.6.3.10, 3.6.3.24, 3.6.3.44, 3.6.3.15, 3.6.3.5, 3.6.1.3, 3.6.1.15, 3.6.4.2, 3.6.4.3, 3.6.3.42, 3.6.3.11, 3.6.3.28, 3.6.3.30, 3.6.4.1, 3.6.4.11, 3.6.3.47, 3.6.4.6, 3.6.3.36, 3.6.3.21, 3.6.3.12, 3.6.3.18, 3.6.3.26, 3.6.3.27, 3.6.3.7, 3.6.4.9, 3.6.4.7, 3.6.3.46, 3.6.3.41, 3.6.3.49
   ATP + H2O -> ADP + H+ + Phosphate  (cytosol)
   Genes: EcolC_2995 or EcolC_3849

Genes: EcolC_2995, EcolC_3849